Pathway: L-threonine degradation via oxydo-reductase pathway
Organism: Legionella pneumophila subsp. pneumophila (strain Philadelphia 1 / ATCC 33152 / DSM 7513)

Class: Amino-acid degradation

Sub-pathway: glycine from L-threonine
Step 1 of 2: L-threonine 3-dehydrogenase, gene tdh (lpg0702), UniProt Q5ZXM9, EC 1.1.1.103
  L-threonine + NAD(+) = (2S)-2-amino-3-oxobutanoate + NADH + H(+) [RHEA:13161]
  Cofactors: Zn(2+)
  Location: Cytoplasm
  Function: Catalyzes the NAD(+)-dependent oxidation of L-threonine to 2-amino-3-ketobutyrate.
  Evidence for the pathway: by sequence model
